Activation of CASP7 by CASP1 in response to lipopolysaccharide, leading to cleavage and degradation of PARP1 by CASP7 (Human)
GO-CAM causal activity model. Organism: Homo sapiens.
Gene products: CASP1, CASP7, PARP1

Activities in causal order:
1. cysteine-type endopeptidase activity, enabled by CASP1 [PMID 22464733]
   input: CASP7 [PMID 22464733]
   occurs in: cytoplasm [PMID 22464733]
   part of: protein maturation (part of cellular response to lipopolysaccharide) [PMID 22464733]
   directly positively regulates (+) step 2 (CASP7 cysteine-type endopeptidase activity) [PMID 22464733]

2. cysteine-type endopeptidase activity, enabled by CASP7 [PMID 22464733]
   input: PARP1 [PMID 22464733]
   occurs in: nucleus [PMID 22464733]
   part of: protein catabolic process (part of cellular response to lipopolysaccharide) [PMID 22464733]
   directly negatively regulates (-) step 3 (PARP1 NAD+ poly-ADP-ribosyltransferase activity) [PMID 22464733]

3. NAD+ poly-ADP-ribosyltransferase activity, enabled by PARP1 [PMID 33186521]
   occurs in: nucleus [PMID 22464733]
   part of: protein poly-ADP-ribosylation (part of negative regulation of transcription by RNA polymerase II (part of positive regulation of canonical NF-kappaB signal transduction)) [PMID 33186521]